Caption: Comprehensive visualization of DeepMetab's metabolic pathway predictions for three drug cases. The diagram illustrates predicted drug metabolism patterns categorized by functional outcomes. (A) Toxicity pathway of amiodarone leading to desethylamiodarone (DEA), (B) inactivation pathway of codeine metabolizing to norcodeine, and (C) activation pathway of flecainide transforming into hydroxy-flecainide. Key SOMs are highlighted within each molecular structure, with prediction scores displayed adjacent to each metabolic transformation. The involvement of specific CYP450 isoforms is mapped to each reaction pathway, demonstrating the model's ability to predict both the metabolites and the responsible enzymes in drug metabolism
Paper: DeepMetab: a comprehensive and mechanistically informed graph learning framework for end-to-end drug metabolism prediction. Yiling Zhou, et al. Chem Sci. 2025 Sep 5;16(40). PMC12439208, F7
Pathway figure: DeepMetab: a comprehensive and mechanistically informed graph learning framework for end-to-end drug metabolism prediction
